Isosalipurpol (cpd03969) in ModelSEED biochemistry

formula C15H12O5, charge 0, mass 272.0; SMILES O=C(/C=C/c1ccc(O)cc1)c1c(O)cc(O)cc1O; InChIKey YQHMWTPYORBCMF-ZZXKWVIFSA-N

Synonyms: 2',4, 4',6'-tetrahydroxychalcone; 2',4,4',6'-Tetrahydroxychalcone; 3,5-dihydroxy-2-[(2E)-3-(4-hydroxyphenyl)prop-2-enoyl]phenolate; Chalconaringenin; Naringenin chalcone; naringenin chalcone

KEGG C06561; MetaCyc APIGENIN; ChEBI 77645

Formed in:
- 3 H+ + 3 Malonyl-CoA + 4-Coumaroyl-CoA => 4 CoA + 3 CO2 + Isosalipurpol (rxn01179, EC 2.3.1.74)
- 59 H+ + 31 Malonyl-CoA + 27 4-Coumaroyl-CoA <=> 58 CoA + 21 CO2 + 21 Isosalipurpol (rxn31420)
- 3 H+ + 3 Malonyl-CoA + 4-coumaroyl-CoA => 4 CoA + 3 CO2 + Isosalipurpol (rxn48665)
Consumed in:
- Isosalipurpol => Naringenin (rxn01769, EC 5.5.1.6)
- O2 + Isosalipurpol => H2O + Aureusidin (rxn05000, EC 1.21.3.6)
- DMAPP + Isosalipurpol => PPi + Desmethylxanthohumol (rxn07793, EC 2.5.1.-)
- Isosalipurpol => THC 4'-glucoside (rxn07796)
- UDP-glucose + Isosalipurpol => UDP + H+ + Phlorizin chalcone (rxn07803, EC 2.4.1.-)
- Isosalipurpol => Naringenin (rxn19170, EC 5.5.1.6)
- Isosalipurpol + UDP-GLUCOSE => UDP + H+ + Phlorizin chalcone (rxn24749, EC 2.4.1.-)
- Isosalipurpol + UDP-GLUCOSE => UDP + H+ + naringenin chalcone 4'-O-glucoside (rxn24932, EC 2.4.1.-)
- Isosalipurpol => (2R)-4',5,7-trihydroxyflavan-4-one (rxn36668, EC 5.5.1.6)
- UDP-glucose + Isosalipurpol => UDP + H+ + naringenin chalcone 4'-O-glucoside (rxn37355, EC 2.4.1.-)
- UDP-glucose + Isosalipurpol => UDP + H+ + THC 4'-glucoside (rxn39882, EC 2.4.1.286)